# NR3C2 (nuclear receptor subfamily 3 group C member 2)

Organism: Homo sapiens
Source: CollecTRI2
Regulator class: DNA-binding transcription factor
Content: signed links from curated resources and from text mining of abstracts (ExTRI2); counts in brackets are statements of an increase or a decrease

Activated targets (117):
- ABCD3 (ATP binding cassette subfamily D member 3): ExTRI2; PMID 35269727
- ACE (angiotensin I converting enzyme): GEREDB; PMID 16179584
- AGT (angiotensinogen): ExTRI2, GEREDB (2 up, 0 down); PMID 16179584, 36815487
- AIM2 (absent in melanoma 2): ExTRI2; PMID 34935888
- AQP4 (aquaporin 4): ExTRI2; PMID 35487592
- ARG1 (arginase 1): ExTRI2; PMID 27253999, 21106954
- B3GAT2 (beta-1,3-glucuronyltransferase 2): ExTRI2; PMID 27681103
- BACE1 (beta-secretase 1): ExTRI2; PMID 22631614
- BAX (BCL2 associated X, apoptosis regulator): ExTRI2; PMID 22234470
- BCL2 (BCL2 apoptosis regulator): ExTRI2; PMID 22234470, 2049326, 10359867, 9207459
- CACNA1H (calcium voltage-gated channel subunit alpha1 H): ExTRI2; PMID 34168192
- CAT (catalase): ExTRI2; PMID 35269727
- CCL2 (C-C motif chemokine ligand 2): ExTRI2 (2 up, 0 down); PMID 21106954, 24260540
- CCL3 (C-C motif chemokine ligand 3): ExTRI2; PMID 21106954
- CCN2 (cellular communication network factor 2): ExTRI2 (6 up, 0 down); PMID 23297371, 25001622, 24469458, 20200098
- CCR5 (C-C motif chemokine receptor 5): TRRUST; PMID 11751947
- CCR6 (C-C motif chemokine receptor 6): TRRUST; PMID 11751947
- CCR7 (C-C motif chemokine receptor 7): ExTRI2; PMID 24595810
- CD40 (CD40 molecule): ExTRI2, TRRUST (2 up, 0 down); PMID 16179010, 22036898
- CD80 (CD80 molecule): ExTRI2; PMID 25100076
- CD86 (CD86 molecule): ExTRI2; PMID 18391001
- CD9 (CD9 molecule): ExTRI2; PMID 34755678
- CDKN1A (cyclin dependent kinase inhibitor 1A): ExTRI2, GEREDB (2 up, 0 down); PMID 12969137
- CHIA (chitinase acidic): ExTRI2; PMID 21106954
- CLDN2 (claudin 2): ExTRI2; PMID 28939904
- CSF2 (colony stimulating factor 2): ExTRI2; PMID 9038318
- CSN2 (casein beta): ExTRI2, NTNU Curated (2 up, 0 down); PMID 10418993
- CTSD (cathepsin D): ExTRI2; PMID 19026003
- CXCR4 (C-X-C motif chemokine receptor 4): ExTRI2; PMID 24595810
- CYBA (cytochrome b-245 alpha chain): ExTRI2; PMID 19509473, 23594590
- CYBB (cytochrome b-245 beta chain): ExTRI2 (2 up, 0 down); PMID 21242479, 34411778, 21270097
- DHRS3 (dehydrogenase/reductase 3): ExTRI2 (2 up, 0 down); PMID 23275455, 24025400
- EDN1 (endothelin 1): ExTRI2, NTNU Curated (4 up, 0 down); PMID 19638349, 22209709, 37482902, 30926169, 26775567
- EGFR (epidermal growth factor receptor): ExTRI2, TRRUST (15 up, 1 down); PMID 17692454, 17311890, 34168192, 23688742, 20211660, 19339632, 23821666, 15159288 and 1 more
- ELN (elastin): ExTRI2; PMID 20535129, 19372600
- F13A1 (coagulation factor XIII A chain): GEREDB; PMID 18299485
- FBP1 (fructose-bisphosphatase 1): ExTRI2; PMID 16516149
- FKBP5 (FKBP prolyl isomerase 5): ExTRI2, NTNU Curated; PMID 24491541, 34077736, 31121060
- FLT1 (fms related receptor tyrosine kinase 1): ExTRI2 (2 up, 0 down); PMID 24311380
- FN1 (fibronectin 1): ExTRI2, GEREDB (6 up, 0 down); PMID 16876110, 21788604, 23994292, 20200098, 24296280
- G6PC1 (glucose-6-phosphatase catalytic subunit 1): ExTRI2 (2 up, 0 down); PMID 16516149
- GADD45A (growth arrest and DNA damage inducible alpha): ExTRI2, GEREDB (2 up, 0 down); PMID 12969137
- GCG (glucagon): ExTRI2 (3 up, 0 down); PMID 31091693
- GRIA2 (glutamate ionotropic receptor AMPA type subunit 2): ExTRI2; PMID 9502826
- GRK5 (G protein-coupled receptor kinase 5): ExTRI2; PMID 26932512
- HSPA5 (heat shock protein family A (Hsp70) member 5): ExTRI2; PMID 10397251
- ICAM1 (intercellular adhesion molecule 1): ExTRI2 (6 up, 0 down); PMID 30926169, 31294624, 25051445, 18467630
- IDO2 (indoleamine 2,3-dioxygenase 2): ExTRI2; PMID 27142940
- IFNG (interferon gamma): ExTRI2 (2 up, 1 down); PMID 34843183, 10554744, 15157954
- IGF1R (insulin like growth factor 1 receptor): ExTRI2; PMID 22173225
- IL1B (interleukin 1 beta): ExTRI2 (2 up, 0 down); PMID 21106954, 24260540
- IL6 (interleukin 6): ExTRI2, GEREDB (15 up, 2 down); PMID 19939912, 15044365, 31091693, 17043157, 28855315, 21106954, 18624733, 38069369 and 4 more
- JAG1 (jagged canonical Notch ligand 1): ExTRI2; PMID 30013572
- JDP2 (Jun dimerization protein 2): ExTRI2; PMID 35148274, 31121060
- KCNJ10 (potassium inwardly rectifying channel subfamily J member 10): ExTRI2; PMID 35487592
- KCNN2 (potassium calcium-activated channel subfamily N member 2): GEREDB; PMID 17396235
- LAMA5 (laminin subunit alpha 5): ExTRI2; PMID 24296280
- LCN2 (lipocalin 2): ExTRI2, TRRUST (8 up, 1 down); PMID 22469622, 37832761, 29289651, 31278904, 25987661, 34426510, 26422501, 33055188 and 1 more
- LGALS3 (galectin 3): ExTRI2; PMID 26238446, 34426510, 34204890, 33055188
- LINC01194 (long independently transcribed non-coding RNA 1194): ExTRI2; PMID 10760058
- MAP2 (microtubule associated protein 2): ExTRI2; PMID 22234470
- MC4R (melanocortin 4 receptor): ExTRI2; PMID 33455598
- MDM2 (MDM2 proto-oncogene): ExTRI2 (2 up, 0 down); PMID 16877339
- MLLT3 (MLLT3 super elongation complex subunit): ExTRI2; PMID 24026182
- NLRP3 (NLR family pyrin domain containing 3): ExTRI2; PMID 36919662
- NOS1 (nitric oxide synthase 1): ExTRI2; PMID 21613472
- NOTCH1 (notch receptor 1): ExTRI2; PMID 20819091
- NOX4 (NADPH oxidase 4): ExTRI2 (3 up, 0 down); PMID 21242479, 26527051, 21270097
- NPPA (natriuretic peptide A): GEREDB; PMID 19966502
- NR4A1 (nuclear receptor subfamily 4 group A member 1): ExTRI2; PMID 17675581, 15134811
- OGA (O-GlcNAcase): ExTRI2; PMID 19026003
- ORM1 (orosomucoid 1): ExTRI2; PMID 24040049
- PARP1 (poly(ADP-ribose) polymerase 1): ExTRI2 (2 up, 0 down); PMID 25872931
- PDK4 (pyruvate dehydrogenase kinase 4): ExTRI2; PMID 32826848
- PEX11B (peroxisomal biogenesis factor 11 beta): ExTRI2; PMID 35269727
- PEX13 (peroxisomal biogenesis factor 13): ExTRI2; PMID 35269727
- PEX14 (peroxisomal biogenesis factor 14): ExTRI2; PMID 35269727
- PEX19 (peroxisomal biogenesis factor 19): ExTRI2; PMID 35269727
- PEX5 (peroxisomal biogenesis factor 5): ExTRI2; PMID 35269727
- PGF (placental growth factor): ExTRI2, GEREDB (4 up, 0 down); PMID 20921624, 24311380, 26105333
- POU1F1 (POU class 1 homeobox 1): ExTRI2; PMID 25377380
- PPARG (peroxisome proliferator activated receptor gamma): ExTRI2 (2 up, 0 down); PMID 26261498, 18427128, 17384139
- PRKD1 (protein kinase D1): ExTRI2 (2 up, 0 down); PMID 17681751
- PROCR (protein C receptor): ExTRI2 (4 up, 0 down); PMID 24451386
- PRSS8 (serine protease 8): ExTRI2; PMID 28233126
- PSCA (prostate stem cell antigen): ExTRI2; PMID 28472300
- PTGDS (prostaglandin D2 synthase): ExTRI2; PMID 25966493, 33055188
- PTGS1 (prostaglandin-endoperoxide synthase 1): ExTRI2; PMID 21270097
- PTGS2 (prostaglandin-endoperoxide synthase 2): ExTRI2, GEREDB (2 up, 0 down); PMID 15044365, 16960100, 21270097, 23838006
- PTH (parathyroid hormone): ExTRI2 (4 up, 0 down); PMID 22974443, 22334595, 27065001, 30865228, 24095631
- PTPA (protein phosphatase 2 phosphatase activator): ExTRI2; PMID 17827916
- RARRES2 (retinoic acid receptor responder 2): ExTRI2, GEREDB (2 up, 1 down); PMID 19939912, 28931177
- RETN (resistin): ExTRI2; PMID 27680666
- RETSAT (retinol saturase): ExTRI2; PMID 24025400
- RGS2 (regulator of G protein signaling 2): ExTRI2; PMID 24040049
- SCNN1G (sodium channel epithelial 1 subunit gamma): ExTRI2, GEREDB (2 up, 0 down); PMID 19275887, 34755678, 11180513
- SELE (selectin E): ExTRI2 (3 up, 0 down); PMID 34211700, 31294624
- SERPINA3 (serpin family A member 3): ExTRI2; PMID 24040049
- SERPINE1 (serpin family E member 1): ExTRI2, GEREDB (10 up, 0 down); PMID 12113592, 12915681, 19939912, 15921847, 20538356, 24040049, 20591974, 15998706 and 4 more
- SGK1 (serum/glucocorticoid regulated kinase 1): ExTRI2, GEREDB (8 up, 1 down); PMID 17200434, 12969137, 16533503, 14614041, 24040049, 22101317, 23072361, 33077905 and 12 more
- SLC12A3 (solute carrier family 12 member 3): ExTRI2 (2 up, 0 down); PMID 28951728, 36129874, 26898302, 31588796
- SLC26A4 (solute carrier family 26 member 4): ExTRI2; PMID 35109661, 30982848, 30622159
- SLC9A3 (solute carrier family 9 member A3): ExTRI2; PMID 16543718
- SPP1 (secreted phosphoprotein 1): ExTRI2; PMID 17546625
- SRC (SRC proto-oncogene, non-receptor tyrosine kinase): ExTRI2; PMID 15251441
- STK11 (serine/threonine kinase 11): ExTRI2; PMID 32826848
- STRN (striatin): ExTRI2; PMID 22089104
- TLR2 (toll like receptor 2): ExTRI2; PMID 20819091
- TLR4 (toll like receptor 4): ExTRI2; PMID 35493551
- TNC (tenascin C): ExTRI2; PMID 17513943
- TNF (tumor necrosis factor): ExTRI2, GEREDB (7 up, 3 down); PMID 15157954, 28855315, 21106954, 38202633, 23190711, 29022320, 20065153, 16023605 and 1 more
- TNXB (tenascin XB): ExTRI2 (2 up, 0 down); PMID 24040049, 29437893
- TRAF3IP2 (TRAF3 interacting protein 2): ExTRI2; PMID 28476142
- TRPM7 (transient receptor potential cation channel subfamily M member 7): ExTRI2; PMID 27466368
- TSC22D3 (TSC22 domain family member 3): ExTRI2; PMID 6553069, 36578881, 21354648
- VCAM1 (vascular cell adhesion molecule 1): ExTRI2 (2 up, 0 down); PMID 21788604, 36988733
- VEGFA (vascular endothelial growth factor A): ExTRI2 (2 up, 1 down); PMID 17655877, 23555666, 20921624, 21803079

Repressed targets (56):
- ACE2 (angiotensin converting enzyme 2): ExTRI2; PMID 16179584
- ADA (adenosine deaminase): ExTRI2 (1 up, 1 down); PMID 34285713
- ADIPOQ (adiponectin, C1Q and collagen domain containing): ExTRI2, GEREDB (0 up, 2 down); PMID 18427128
- AGTR1 (angiotensin II receptor type 1): ExTRI2 (1 up, 1 down); PMID 27683672, 21536849
- AKAP12 (A-kinase anchoring protein 12): ExTRI2; PMID 29717226
- ARC (activity regulated cytoskeleton associated protein): ExTRI2; PMID 36873102
- ATP1B1 (ATPase Na+/K+ transporting subunit beta 1): HTRI, TRRUST, SIGNOR, GEREDB, DoRothEA_A (0 up, 5 down); PMID 9694812, 11216640, 10329476
- CABIN1 (calcineurin binding protein 1): ExTRI2, TRRUST (0 up, 2 down); PMID 22345406
- CACNA1C (calcium voltage-gated channel subunit alpha1 C): ExTRI2; PMID 27683672
- CAV1 (caveolin 1): ExTRI2; PMID 27680666
- CCL17 (C-C motif chemokine ligand 17): ExTRI2; PMID 29022320
- CCL19 (C-C motif chemokine ligand 19): ExTRI2 (0 up, 3 down); PMID 29022320
- CCL20 (C-C motif chemokine ligand 20): ExTRI2 (0 up, 2 down); PMID 29022320
- CDH1 (cadherin 1): ExTRI2 (1 up, 1 down); PMID 36895984, 22608985
- CDH2 (cadherin 2): ExTRI2; PMID 36895984
- CLEC7A (C-type lectin domain containing 7A): ExTRI2; PMID 32234475
- CSF3 (colony stimulating factor 3): ExTRI2; PMID 29022320
- CTNNB1 (catenin beta 1): ExTRI2; PMID 36895984
- DCN (decorin): ExTRI2; PMID 30664640
- FOS (Fos proto-oncogene, AP-1 transcription factor subunit): ExTRI2; PMID 36895984
- GAS6 (growth arrest specific 6): GEREDB; PMID 19564549
- GEMIN4 (gem nuclear organelle associated protein 4): ExTRI2; PMID 25555524
- HK2 (hexokinase 2): ExTRI2; PMID 36950803
- HTR1A (5-hydroxytryptamine receptor 1A): ExTRI2, TFactS, GEREDB, NTNU Curated (1 up, 2 down); PMID 20100814, 9191104, 9284345, 11278286, 17360585
- IL10 (interleukin 10): ExTRI2; PMID 29022320
- IL15 (interleukin 15): ExTRI2 (0 up, 3 down); PMID 29022320
- IL17A (interleukin 17A): ExTRI2 (1 up, 1 down); PMID 29022320, 34894724
- IL1RN (interleukin 1 receptor antagonist): ExTRI2 (0 up, 2 down); PMID 8550797
- IL9 (interleukin 9): ExTRI2 (0 up, 2 down); PMID 29022320
- INS (insulin): ExTRI2; PMID 23012809
- INSR (insulin receptor): ExTRI2; PMID 22499218, 24559164
- KDR (kinase insert domain receptor): ExTRI2 (0 up, 2 down); PMID 17703341, 23555666
- LDHA (lactate dehydrogenase A): ExTRI2; PMID 36950803
- LEP (leptin): ExTRI2, GEREDB (1 up, 2 down); PMID 19939912, 24430397
- LGALS1 (galectin 1): ExTRI2; PMID 29022320
- MAPK1 (mitogen-activated protein kinase 1): ExTRI2; PMID 29789551, 19741198
- MAPK14 (mitogen-activated protein kinase 14): ExTRI2; PMID 29789551, 21788604
- MIR99A (microRNA 99a): ExTRI2 (1 up, 2 down); PMID 9625326, 7208520, 36039677
- MYD88 (MYD88 innate immune signal transduction adaptor): ExTRI2; PMID 25054155
- NOS3 (nitric oxide synthase 3): ExTRI2, GEREDB (1 up, 1 down); PMID 15199296, 17376767, 20363891
- NR3C1 (nuclear receptor subfamily 3 group C member 1): ExTRI2 (0 up, 2 down); PMID 22543192, 17360585, 7208734, 31520960
- OCLN (occludin): GEREDB; PMID 20577123
- PNPLA2 (patatin like domain 2, triacylglycerol lipase): ExTRI2; PMID 7208902
- POMC (proopiomelanocortin): ExTRI2 (0 up, 2 down); PMID 15591147, 14741058
- PPARGC1A (PPARG coactivator 1 alpha): ExTRI2; PMID 26830012
- RCAN1 (regulator of calcineurin 1): ExTRI2; PMID 22345406
- REN (renin): ExTRI2 (0 up, 2 down); PMID 31907345, 9624601, 20855654, 19944075
- SCNN1A (sodium channel epithelial 1 subunit alpha): ExTRI2, NTNU Curated (5 up, 4 down); PMID 24026182, 24062694, 20054001, 33077905, 8090368, 26203193, 35487592, 35506380 and 2 more
- SELL (selectin L): ExTRI2 (1 up, 2 down); PMID 24595810, 29022320
- SLC7A1 (solute carrier family 7 member 1): ExTRI2; PMID 30056252
- SOD2 (superoxide dismutase 2): ExTRI2; PMID 34411778
- STAT3 (signal transducer and activator of transcription 3): ExTRI2 (0 up, 4 down); PMID 30900255
- TGFB1 (transforming growth factor beta 1): ExTRI2, GEREDB (1 up, 1 down); PMID 18036328, 20438710, 26261498, 19605974, 24260540
- TJP1 (tight junction protein 1): GEREDB; PMID 20577123
- UCP1 (uncoupling protein 1): ExTRI2, GEREDB (1 up, 8 down); PMID 11254472, 30236456, 24806198, 12960080
- UCP3 (uncoupling protein 3): ExTRI2, GEREDB (0 up, 2 down); PMID 11254472

Targets with no sign in the literature, given a positive sign by the database's default rules (43):
- MMP12 (matrix metallopeptidase 12): ExTRI2; PMID 32464598
- SCNN1B (sodium channel epithelial 1 subunit beta): ExTRI2; PMID 30761257
- SPHK1 (sphingosine kinase 1): ExTRI2; PMID 15927078
- GPER1 (G protein-coupled estrogen receptor 1): ExTRI2; PMID 34239558
- FGF21 (fibroblast growth factor 21): ExTRI2; PMID 37018396
- FGF2 (fibroblast growth factor 2): GEREDB; PMID 12853419
- SPARC (secreted protein acidic and cysteine rich): ExTRI2; PMID 3758028
- CNKSR3 (CNKSR family member 3): ExTRI2; PMID 19567370, 30761257
- MSR1 (macrophage scavenger receptor 1): ExTRI2; PMID 27253999
- PHLDA1 (pleckstrin homology like domain family A member 1): ExTRI2; PMID 34847273
- PCNA (proliferating cell nuclear antigen): ExTRI2; PMID 21788604
- HPGD (15-hydroxyprostaglandin dehydrogenase): ExTRI2; PMID 10650939
- ASIC5 (acid sensing ion channel subunit family member 5): ExTRI2; PMID 10865975
- BGN (biglycan): ExTRI2; PMID 9224513
- RAC1 (Rac family small GTPase 1): ExTRI2; PMID 37841153
- KL (klotho): ExTRI2; PMID 24247665
- ART3 (ADP-ribosyltransferase 3 (inactive)): ExTRI2; PMID 17174066
- OLR1 (oxidized low density lipoprotein receptor 1): ExTRI2; PMID 20508287
- BGLAP (bone gamma-carboxyglutamate protein): ExTRI2; PMID 30595118
- BDNF (brain derived neurotrophic factor): ExTRI2, GEREDB; PMID 16420279, 12853419, 25241277
- MC1R (melanocortin 1 receptor): ExTRI2; PMID 32938265
- ALB (albumin): ExTRI2; PMID 32919068
- ATP1A1 (ATPase Na+/K+ transporting subunit alpha 1): ExTRI2; PMID 10718622
- CYP4A11 (cytochrome P450 family 4 subfamily A member 11): ExTRI2; PMID 25064769
- MC5R (melanocortin 5 receptor): ExTRI2; PMID 23414113
- CCS (copper chaperone for superoxide dismutase): ExTRI2; PMID 37511142
- CLOCK (clock circadian regulator): ExTRI2; PMID 6554844
- CA2 (carbonic anhydrase 2): ExTRI2; PMID 38075021
- CRY2 (cryptochrome circadian regulator 2): ExTRI2; PMID 6554844
- ESR1 (estrogen receptor 1): ExTRI2; PMID 28325853
- PER2 (period circadian regulator 2): ExTRI2; PMID 28911177, 6554844
- AQP2 (aquaporin 2): ExTRI2; PMID 21383102
- HTR2A (5-hydroxytryptamine receptor 2A): ExTRI2; PMID 19379741
- CRH (corticotropin releasing hormone): ExTRI2; PMID 9483705
- DPP4 (dipeptidyl peptidase 4): ExTRI2; PMID 2901831
- KLF9 (KLF transcription factor 9): ExTRI2; PMID 22962255
- GRIN2B (glutamate ionotropic receptor NMDA type subunit 2B): ExTRI2; PMID 9502826
- HSD11B2 (hydroxysteroid 11-beta dehydrogenase 2): ExTRI2; PMID 9202257
- GRIA1 (glutamate ionotropic receptor AMPA type subunit 1): ExTRI2; PMID 9502826
- FOXO1 (forkhead box O1): ExTRI2; PMID 21747041
- SLC12A1 (solute carrier family 12 member 1): ExTRI2; PMID 28951728
- TRPV4 (transient receptor potential cation channel subfamily V member 4): ExTRI2; PMID 30118343
- CRY1 (cryptochrome circadian regulator 1): ExTRI2; PMID 6554844
